# homeobox protein LBX
KEGG ortholog K09353
Symbol: LBX

## Diseases
  Congenital central hypoventilation syndrome (H00916)

## Functional classification
  KEGG Orthology (KO) > Brite Hierarchies > Protein families: genetic information processing > Transcription factors
  Transcription factors > Eukaryotic type > Helix-turn-helix > Homeo domain ANTP: NKL

## Genes in model organisms
  Homo sapiens (human): LBX1, LBX2
  Mus musculus (house mouse): Lbx1, Lbx2
  Rattus norvegicus (rat): Lbx1, Lbx2
  Danio rerio (zebrafish): lbx1a, lbx2, lbx1b

## References
  Moisan V et al. Expression of ladybird-like homeobox 2 (LBX2) during ovarian development and folliculogenesis in the mouse. J Mol Histol 41:289-94 (2010) doi:10.1007/s10735-010-9291-5
  Cheng L et al. Lbx1 and Tlx3 are opposing switches in determining GABAergic versus glutamatergic transmitter phenotypes. Nat Neurosci 8:1510-5 (2005) doi:10.1038/nn1569
